MNXR109237: R04940

Reaction: 3'-phosphoadenylyl selenate + NADPH = adenosine 3',5'-bisphosphate + selenite + 5 H(+) + NADP(+)
Mass and charge balanced.

The same reaction in each source database:
- KEGG R04940: 3'-Phosphoadenylylselenate + NADPH <=> Adenosine 3',5'-bisphosphate + Selenite + NADP+ + H+
- ModelSEED rxn11637 (R04940): NADPH + 3'-Phosphoadenylylselenate = NADP + Adenosine 3-5-bisphosphate + H+ + Selenite
- ModelSEED rxn33388 (rxn851_p): NADPH + 3'-Phosphoadenylylselenate = NADP + Adenosine 3-5-bisphosphate + H+ + Selenite
- VMH HMR_7130: Nicotinamide adenine dinucleotide phosphate - reduced + 3-Phosphoadenylylselenate => h + Nicotinamide adenine dinucleotide phosphate + adenosine 3,5-bismonophosphate(4-) + selenite
